An enzyme

Reaction:
* Exonucleolytic cleavage of poly(A) to 5'-AMP

This enzyme is poly(A)-specific ribonuclease.
EC 3.1.13.4
Class: Hydrolases > Acting on ester bonds > Exoribonucleases producing 5'-phosphomonoesters
Also called: 3'-exoribonuclease; 2',3'-exoribonuclease

Comment:
* Cleaves poly(A) in either the single- or double-stranded form.

Orthologs:
* 2',5'-phosphodiesterase (PDE12, K19612): human PDE12
* PAB-dependent poly(A)-specific ribonuclease subunit 2 (PAN2, K12571): human PAN2; budding yeast PAN2
* CCR4-NOT transcription complex subunit 6 (CNOT6, CCR4, K12603): human CNOT6L, CNOT6; budding yeast CCR4; Arabidopsis AT1G31500, AT1G31530, AT3G58560, AT3G58580
* poly(A)-specific ribonuclease (PARN, PNLDC1, K01148): human PNLDC1, PARN; Arabidopsis AHG2, AT3G25430, LOH1

History:
* EC 3.1.13.4 created 1984

References:
* Schroder HC et al. Purification and characterization of a poly(A)-specific exoribonuclease from calf thymus. J Biol Chem 255:4535-8 (1980) PMID:6246077
